MNXR189569: TR_met462_c_r

Reaction: Dolichyl beta-D-glucosyl phosphate (MNXM1103974) [side 1] = Dolichyl beta-D-glucosyl phosphate (MNXM1103974) [side 2]
Mass and charge balanced. Transport between compartments.

The same reaction in each source database:
- ModelSEED rxn32965 (TR_met462_c_r): Dolichyl beta-D-glucosyl phosphate [inside] = Dolichyl beta-D-glucosyl phosphate [outside]
